INSL3 (insulin-like 3 (Leydig cell))
Signalling relations curated in SPIKE. Organism: Homo sapiens.

- Interacts with: LEPR (Y2H) [PMID 17145710]; ALK (Y2H) [PMID 17145710]; KHDRBS1 (Y2H) [PMID 17145710]